Organism: Escherichia coli K-12 MG1655
EC: 3.1.11.5, 5.6.2.4
Location: Cytoplasmic
General function: Involved in ATP binding
Specific function: Required for efficient DNA repair; it catalyzes the unwinding of double-stranded DNA and the cleavage of single- stranded DNA and it stimulates local genetic recombination. All of these activities require concomitant hydrolysis of ATP

Gene Ontology
Function: adenyl nucleotide binding; adenyl ribonucleotide binding; ATP binding; ATP-dependent DNA helicase activity; binding; catalytic activity; DNA binding; DNA helicase activity; exodeoxyribonuclease activity; exodeoxyribonuclease activity, producing 5'-phosphomonoesters; exodeoxyribonuclease V activity; exonuclease activity; helicase activity; hydrolase activity; hydrolase activity, acting on acid anhydrides; hydrolase activity, acting on acid anhydrides, in phosphorus-containing anhydrides; hydrolase activity, acting on ester bonds; nuclease activity; nucleic acid binding; nucleoside binding; nucleoside-triphosphatase activity; purine nucleoside binding; pyrophosphatase activity
Process: cellular macromolecule metabolic process; DNA metabolic process; DNA repair; macromolecule metabolic process; metabolic process

References
PMID 10766864, PMID 9278503, PMID 3537961, PMID 3537960, PMID 3534791, PMID 16738553

Protein: Exodeoxyribonuclease V beta chain (recB, b2820, UniProt P08394); also called Exodeoxyribonuclease V 135 kDa polypeptide